# GTF2H2
Organism: Homo sapiens
Modification: phosphorylation
Protein name: General transcription factor IIH subunit 2

Substrates and sites (the sources may list a subunit or partner of the modifying enzyme):
AR: Ser516 [SIGNOR; PMID 21157430]
E2F1: Ser403 [HPRD, KEA, PhosphoSite, SIGNOR, Sparser, phosphoELM; PMID 10428966, 17050006]
ESR1: Ser118 [SIGNOR; PMID 10949034]
NR5A1: Ser203 [SIGNOR; PMID 17901130]
POLR2A: Ser1619 [SIGNOR; PMID 14662762, 24746699]; Ser1626 [SIGNOR; PMID 14662762, 24746699]; Ser1647 [SIGNOR; PMID 14662762, 24746699]; Ser1654 [SIGNOR; PMID 14662762, 24746699]; Ser1668 [SIGNOR; PMID 14662762, 24746699]; Ser1675 [SIGNOR; PMID 14662762, 24746699]; Ser1696 [SIGNOR; PMID 14662762, 24746699]; Ser1717 [SIGNOR; PMID 14662762, 24746699]; Ser1724 [SIGNOR; PMID 14662762, 24746699]; Ser1738 [SIGNOR; PMID 14662762, 24746699]; Ser1766 [SIGNOR; PMID 14662762, 24746699]; Ser1787 [SIGNOR; PMID 14662762, 24746699]; Ser1864 [SIGNOR; PMID 14662762, 24746699]; Ser1871 [SIGNOR; PMID 14662762, 24746699]; Ser1882 [SIGNOR; PMID 14662762, 24746699]; Ser1892 [SIGNOR; PMID 14662762, 24746699]; Ser1899 [SIGNOR; PMID 14662762, 24746699]; Ser1913 [SIGNOR; PMID 14662762, 24746699]; Ser1920 [SIGNOR; PMID 14662762, 24746699]; Ser1927 [SIGNOR; PMID 14662762, 24746699]; Ser1934 [SIGNOR; PMID 14662762, 24746699]; Ser1944 [SIGNOR; PMID 14662762, 24746699]; Ser1951 [SIGNOR; PMID 14662762, 24746699]
RARA: Ser77 [RLIMS-P, SIGNOR; PMID 11955452, 16275922, 9230306]